Organism: Streptococcus equi subsp. zooepidemicus (strain H70)

Sub-pathway: CoA from (R)-pantothenate
Step 1 of 5: Pantothenate kinase, gene coaA (SZO_10290), UniProt C0MG55, EC 2.7.1.33
  (R)-pantothenate + ATP = (R)-4'-phosphopantothenate + ADP + H(+) [RHEA:16373]
  Location: Cytoplasm
  Evidence for the pathway: by sequence model
Step 4 of 5: Phosphopantetheine adenylyltransferase, gene coaD (SZO_14150), UniProt C0MD70, EC 2.7.7.3
  (R)-4'-phosphopantetheine + ATP + H(+) = 3'-dephospho-CoA + diphosphate [RHEA:19801]
  Cofactors: Mg(2+)
  Location: Cytoplasm
  Evidence for the pathway: by sequence model

Pathway: coenzyme A biosynthesis (cofactor biosynthesis) in Streptococcus equi subsp. zooepidemicus (strain H70).
